MNXR148452: monocarboxylic acid amide amidohydrolase

Reaction: NH4(+) (MNXM729302) + Carboxylate (MNXM739615) = Monocarboxylic acid amide (MNXM731273) + H2O (WATER)
Not balanced or not checked.
Compounds:
- NH4(+) (MNXM729302; chebi:28938), H4N, charge 1, SMILES [H][N+]([H])([H])[H]
- Carboxylate (MNXM739615; keggC:C00060), CO2*, charge -1, SMILES [*]C(=O)[O-]
- Monocarboxylic acid amide (MNXM731273; keggC:C03620), CH2NO*, charge 0, SMILES [*]C(N)=O
- H2O (WATER; mnx:WATER), H2O, charge 0, SMILES [H]O[H]
EC numbers: 3.5.1.4 (amidase)

The same reaction in each source database:
- KEGG R03909 (monocarboxylic acid amide amidohydrolase): Monocarboxylic acid amide + H2O <=> Carboxylate + Ammonia
